JWS Online model deineko1


The SBML for this model was obtained from the BioModels database (BioModels ID: BIOMD0000000208). Biomodels notes: "The model reproduces Fig 3 of the paper corresponding to the transition to S phase. Units have not been defined for this model because the paper mentions the use of arbitrary units for the various species and parameters." JWS Online curation: This model was curated by reproducing the figures as described in the BioModels Notes. No additional changes were made.

Modeling dynamics of gene net, regulating the cell cycle in mammalian cells.

  • IV Deĭneko
  • AE Kel'
  • OV Kel'-Margulis
  • E Wingender
  • VA Ratner
Genetika 2003; 39 (9): 1285-1292
Abstract
The study of the molecular mechanisms determining cellular programs of proliferation, differentiation, and apoptosis is currently attracting much attention. Recent studies have demonstrated that the system of cell-cycle control based on the transcriptional regulation of the expression of specific genes is responsible for the transition between programs. These groups of functionally connected genes from so-called gene networks characterized by numerous feedbacks and a complex behavioral dynamics. Computer simulation methods have been applied to studying the dynamics of gene networks regulating the cell cycle of vertebrates. The data on the regulation of the key genes obtained from the CYCLE-TRRD database have been used as a basis to construct gene networks of different degrees of complexity controlling the G1/S transition, one of the most important stages of the cell cycle. The behavior dynamics of the model constructed has been analyzed. Two qualitatively different functional modes of the system has been obtained. It has also been shown that the transition between these modes depends on the duration of the proliferation signal. It has also been demonstrated that the additional feedback from factor E2F to genes c-fos and c-jun, which was predicted earlier based on the computer analysis of promoters, plays an important role in the transition of the cell to the S phase.

Compartments (id, dimensions, size)
compartment 3.0 1.0
Species (id, initial quantity, compartment)
y1 E2F 0.014 compartment
y2 pRB 0.006 compartment
y3 Phosphorylated pRB 0.0 compartment
y4 inactive cycE_cdk2 0.0 compartment
y5 active cycE_cdk2 0.0001 compartment
y6 AP-1 0.0 compartment

Reactions (id, equation, then rate law)
R1 ∅ > y1

emax * k1 * y1 / (k1 * y1 + (k1_prime + k1_double_prime * y1) * y2)
R10 y5 > y4

k4a * y5
R11 y4 > ∅

phi4i * y4
R12 y5 > ∅

phi4a * y5
R13 ∅ > y6

k6 * y1
R14 ∅ > y6

F6
R15 y6 > ∅

phi6 * y6
R2 y1 > ∅

phi1 * y1
R3 ∅ > y2

k2 * y1
R4 y2 > y3

k3 * y2 * y5
R5 y2 > ∅

phi2 * y2
R6 y3 > ∅

phi3 * y3
R7 ∅ > y4

k4 * y1
R8 ∅ > y4

k4_double_prime * y6
R9 y4 > y5

k4i * y4 * y5

Global parameters

Id Value
F6 0.044
emax 2.0
k1 1.0
k1_double_prime 10.0
k1_prime 1.0
k2 1.0
k3 0.4
k4 0.09
k4_double_prime 0.1
k4a 2.0
k4i 1.0
k6 0.0
phi1 0.1
phi2 0.01
phi3 0.1
phi4a 0.01
phi4i 0.01
phi6 0.1

Local parameters

Id Value Reaction

Assignment rules

F6 = piecewise(0.044, leq(time, 60.0), 0.0)

Rate rules

Algebraic rules

Trigger Assignments